Data on one enzyme class from the literature (BRENDA)
Reaction: L-tryptophan + NAD(P)+ + H2O = (indol-3-yl)pyruvate + NH3 + NAD(P)H + H+
Natural substrates and products in Nostoc punctiforme: L-tryptophan + NAD+ + H2O <=> (indol-3-yl)pyruvate + NH3 + NADH + H+ [Wakamatsu 2017, Matsui 2015]; (indol-3-yl)pyruvate + NH3 + NADH + H+ <=> L-tryptophan + NAD+ + H2O [Ogura 2014, Matsui 2015]; L-tryptophan + NAD+ + H2O <=> (indol-3-yl)pyruvate + NH3 + NADH + H+ (the enzyme is highly specific for the deamination of amino acid L-tryptophan) [Ogura 2014]
Substrates and products in Nostoc punctiforme: L-phenylalanine + NAD+ + H2O -> phenylpyruvate + NH3 + NADH + H+ (23% activity compared to L-tryptophan) [Ogura 2014]; the enzyme shows no activity with D-tryptophan, L-tyrosine, L-alanine, L-valine, L-leucine, L-isoleucine, L-proline, L-cystine, L-methionine, L-asparagine, L-glutamine, L-aspartic acid, L-glutamic acid, L-serine, L-threonine, L-histine, L-arginine, L-lysine, glcyine, phenylpyruvate, NADP+, and NADPH [Ogura 2014]
Cofactors in Nostoc punctiforme: NAD+ [Wakamatsu 2017, Ogura 2014, Matsui 2015]; NADH [Ogura 2014, Matsui 2015]
Metals and ions in Nostoc punctiforme: the enzyme is not activated by metal ions [Ogura 2014]
Activators (+) in Nostoc punctiforme: not influenced by EDTA (10 mM), KCl (100 mM) or DMSO (1% (v/v)) [Ogura 2014]
Inhibitors (-) in Nostoc punctiforme: (indol-3-yl)pyruvate (substrate inhibition) [Ogura 2014]
Ki in Nostoc punctiforme: 0.014 mM for (indol-3-yl)pyruvate (at pH 11.0 and 25°C) [Ogura 2014]
KM in Nostoc punctiforme: 0.017 mM for L-tryptophan (mutant enzyme V132A, at pH 11.0 and 25°C) [Wakamatsu 2017]; 0.019 mM for L-tryptophan (mutant enzyme V133A, at pH 11.0 and 25°C) [Wakamatsu 2017]; 0.021 mM for L-tryptophan (mutant enzyme Y292H, at pH 11.0 and 25°C) [Wakamatsu 2017]; 0.03 mM for L-tryptophan (mutant enzyme Y292W, at pH 11.0 and 25°C) [Wakamatsu 2017]; 0.039 mM for L-tryptophan (mutant enzyme Y292F, at pH 11.0 and 25°C) [Wakamatsu 2017]; 0.045 mM for L-tryptophan (wild type enzyme, at pH 11.0 and 25°C) [Wakamatsu 2017]; 0.047 mM for L-tryptophan (mutant enzyme M295A, at pH 11.0 and 25°C) [Wakamatsu 2017]; 0.047 mM for L-tryptophan (mutant enzyme M40L, at pH 11.0 and 25°C) [Wakamatsu 2017]; 0.047 mM for L-tryptophan (mutant enzyme V291A, at pH 11.0 and 25°C) [Wakamatsu 2017]; 0.059 mM for L-tryptophan (mutant enzyme I296A, at pH 11.0 and 25°C) [Wakamatsu 2017]; 0.2 mM for L-tryptophan (mutant enzyme M65A, at pH 11.0 and 25°C) [Wakamatsu 2017]; 0.52 mM for L-tryptophan (mutant enzyme L288M, at pH 11.0 and 25°C) [Wakamatsu 2017]; 0.82 mM for L-tryptophan (mutant enzyme A69M, at pH 11.0 and 25°C) [Wakamatsu 2017]; 1.1 mM for L-tryptophan (mutant enzyme A69L, at pH 11.0 and 25°C) [Wakamatsu 2017]; 0.014 mM for (indol-3-yl)pyruvate (at pH 7.5 and 25°C) [Ogura 2014]; 0.025 mM for NAD+ (at pH 11.0 and 25°C) [Ogura 2014]; 0.031 mM for L-tryptophan (at pH 11.0 and 25°C) [Ogura 2014]; 0.038 mM for NADH (at pH 7.5 and 25°C) [Ogura 2014]; 130 mM for NH3 (at pH 7.5 and 25°C) [Ogura 2014]; 0.194 mM for L-tryptophan (mutant enzyme L59F, at pH 11.5 and 30°C) [Matsui 2015]; 0.201 mM for L-tryptophan (wild type enzyme, at pH 11.5 and 30°C) [Matsui 2015]; 0.221 mM for L-tryptophan (mutant enzyme D168G, at pH 11.5 and 30°C) [Matsui 2015]; 0.228 mM for L-tryptophan (mutant enzyme I296N, at pH 11.5 and 30°C) [Matsui 2015]; 0.268 mM for L-tryptophan (mutant enzyme L59F/D168G/A234D/I296N, at pH 11.5 and 30°C) [Matsui 2015]; 0.288 mM for L-tryptophan (mutant enzyme A234D, at pH 11.5 and 30°C) [Matsui 2015]
kcat in Nostoc punctiforme: 0.39 s-1 for L-tryptophan (mutant enzyme L288M, at pH 11.0 and 25°C) [Wakamatsu 2017]; 1.1 s-1 for L-tryptophan (mutant enzyme M65A, at pH 11.0 and 25°C) [Wakamatsu 2017]; 1.2 s-1 for L-tryptophan (mutant enzyme A69L, at pH 11.0 and 25°C) [Wakamatsu 2017]; 1.2 s-1 for L-tryptophan (mutant enzyme A69M, at pH 11.0 and 25°C) [Wakamatsu 2017]; 2.6 s-1 for L-tryptophan (mutant enzyme V133A, at pH 11.0 and 25°C) [Wakamatsu 2017]; 2.9 s-1 for L-tryptophan (mutant enzyme V291A, at pH 11.0 and 25°C) [Wakamatsu 2017]; 3.5 s-1 for L-tryptophan (mutant enzyme Y292H, at pH 11.0 and 25°C) [Wakamatsu 2017]; 4.6 s-1 for L-tryptophan (mutant enzyme V132A, at pH 11.0 and 25°C) [Wakamatsu 2017]; 8 s-1 for L-tryptophan (mutant enzyme M295A, at pH 11.0 and 25°C) [Wakamatsu 2017]; 8.5 s-1 for L-tryptophan (mutant enzyme Y292W, at pH 11.0 and 25°C) [Wakamatsu 2017]; 10 s-1 for L-tryptophan (mutant enzyme I296A, at pH 11.0 and 25°C) [Wakamatsu 2017]; 12 s-1 for L-tryptophan (mutant enzyme M40L, at pH 11.0 and 25°C) [Wakamatsu 2017]; 20 s-1 for L-tryptophan (wild type enzyme, at pH 11.0 and 25°C) [Wakamatsu 2017]; 21 s-1 for L-tryptophan (mutant enzyme Y292F, at pH 11.0 and 25°C) [Wakamatsu 2017]; 4.2 s-1 for L-tryptophan (at pH 11.0 and 25°C) [Ogura 2014]; 4.3 s-1 for NAD+ (at pH 11.0 and 25°C) [Ogura 2014]; 16 s-1 for (indol-3-yl)pyruvate (at pH 7.5 and 25°C) [Ogura 2014]; 17 s-1 for NH3 (at pH 7.5 and 25°C) [Ogura 2014]; 21 s-1 for NADH (at pH 7.5 and 25°C) [Ogura 2014]
kcat/KM in Nostoc punctiforme: 0.75 mM-1 s-1 for L-tryptophan (mutant enzyme L288M, at pH 11.0 and 25°C) [Wakamatsu 2017]; 1.1 mM-1 s-1 for L-tryptophan (mutant enzyme A69L, at pH 11.0 and 25°C) [Wakamatsu 2017]; 1.5 mM-1 s-1 for L-tryptophan (mutant enzyme A69M, at pH 11.0 and 25°C) [Wakamatsu 2017]; 5.5 mM-1 s-1 for L-tryptophan (mutant enzyme M65A, at pH 11.0 and 25°C) [Wakamatsu 2017]; 62 mM-1 s-1 for L-tryptophan (mutant enzyme V291A, at pH 11.0 and 25°C) [Wakamatsu 2017]; 140 mM-1 s-1 for L-tryptophan (mutant enzyme V133A, at pH 11.0 and 25°C) [Wakamatsu 2017]; 170 mM-1 s-1 for L-tryptophan (mutant enzyme I296A, at pH 11.0 and 25°C) [Wakamatsu 2017]; 170 mM-1 s-1 for L-tryptophan (mutant enzyme M295A, at pH 11.0 and 25°C) [Wakamatsu 2017]; 170 mM-1 s-1 for L-tryptophan (mutant enzyme Y292H, at pH 11.0 and 25°C) [Wakamatsu 2017]; 260 mM-1 s-1 for L-tryptophan (mutant enzyme M40L, at pH 11.0 and 25°C) [Wakamatsu 2017]; 270 mM-1 s-1 for L-tryptophan (mutant enzyme V132A, at pH 11.0 and 25°C) [Wakamatsu 2017]; 280 mM-1 s-1 for L-tryptophan (mutant enzyme Y292W, at pH 11.0 and 25°C) [Wakamatsu 2017]; 440 mM-1 s-1 for L-tryptophan (wild type enzyme, at pH 11.0 and 25°C) [Wakamatsu 2017]; 540 mM-1 s-1 for L-tryptophan (mutant enzyme Y292F, at pH 11.0 and 25°C) [Wakamatsu 2017]; 0.13 mM-1 s-1 for NH3 (at pH 7.5 and 25°C) [Ogura 2014]; 140 mM-1 s-1 for L-tryptophan (at pH 11.0 and 25°C) [Ogura 2014]; 170 mM-1 s-1 for NAD+ (at pH 11.0 and 25°C) [Ogura 2014]; 550 mM-1 s-1 for NADH (at pH 7.5 and 25°C) [Ogura 2014]; 1100 mM-1 s-1 for (indol-3-yl)pyruvate (at pH 7.5 and 25°C) [Ogura 2014]
Variants in Nostoc punctiforme: A69L (the mutant shows severely reduced catalytic efficiency compared to the wild type enzyme) [Wakamatsu 2017]; A69M (the mutant shows severely reduced catalytic efficiency compared to the wild type enzyme) [Wakamatsu 2017]; I296A (the mutant shows reduced catalytic efficiency compared to the wild type enzyme) [Wakamatsu 2017]; L288M (the mutant shows severely reduced catalytic efficiency compared to the wild type enzyme) [Wakamatsu 2017]; L59F/D168G/A234D/I296N (the mutant exhibits higher stability and specific activity than the wild type enzyme) [Wakamatsu 2017]; M295A (the mutant shows reduced catalytic efficiency compared to the wild type enzyme) [Wakamatsu 2017]; M40L (the mutant shows reduced catalytic efficiency compared to the wild type enzyme) [Wakamatsu 2017]; M65A (the mutant shows severely reduced catalytic efficiency compared to the wild type enzyme) [Wakamatsu 2017]; V132A (the mutant shows reduced catalytic efficiency compared to the wild type enzyme) [Wakamatsu 2017]; V133A (the mutant shows reduced catalytic efficiency compared to the wild type enzyme) [Wakamatsu 2017]; V291A (the mutant shows reduced catalytic efficiency compared to the wild type enzyme) [Wakamatsu 2017]; Y292F (the mutant shows increased catalytic efficiency compared to the wild type enzyme) [Wakamatsu 2017]; Y292H (the mutant shows reduced catalytic efficiency compared to the wild type enzyme) [Wakamatsu 2017]; Y292W (the mutant shows reduced catalytic efficiency compared to the wild type enzyme) [Wakamatsu 2017]; A234D (the mutant shows higher specific activity and stability compared to the wild type enzyme) [Matsui 2015]; D168G (the mutant shows higher specific activity and stability compared to the wild type enzyme) [Matsui 2015]; I296N (the mutant shows wild type specific activity and higher stability compared to the wild type enzyme) [Matsui 2015]; L59F (the mutant shows higher specific activity and stability compared to the wild type enzyme) [Matsui 2015]; L59F/D168G/A234D/I296N (mutant with thermal stability whose specific activity and stability are higher than those of the wild type enzyme) [Matsui 2015]
Subunits in Nostoc punctiforme: homodimer (2 * 40000, SDS-PAGE) [Wakamatsu 2017]; homodimer (2 * 39500, calculated from amino acid sequence) [Ogura 2014]; x * 40000, SDS-PAGE [Matsui 2015]
Molecular weight in Nostoc punctiforme: 76100 Da (gel filtration) [Ogura 2014]
pH optimum in Nostoc punctiforme: 7.5 (for amination of 3-indolpyruvate) [Ogura 2014]; 11 (for deamination of L-tryptophan) [Ogura 2014]
Temperature optimum in Nostoc punctiforme: 45 °C [Ogura 2014]
Temperature range in Nostoc punctiforme: 35-55 °C (more than 50% activity between 35 and 55°C) [Ogura 2014]
pH stability in Nostoc punctiforme: 5-11.5 (the enzyme retains more than 80% of its activity after incubation for 30 min at pH 5.0 to 11.5) [Ogura 2014]
Thermal stability in Nostoc punctiforme: 40-50 °C (the enzyme retains full activity after incubation for 10 min at temperatures up to 40°C. There is a complete loss of activity when the enzyme is incubated at temperatures above 50°C) [Ogura 2014]; 4 °C (the enzyme retains 19.3% activity after incubation at 4°C for 24 h) [Matsui 2015]
Crystal structure in Nostoc punctiforme: hanging drop vapor diffusion method, using 0.1 M HEPES-NaOH (pH 7.5), 14% (w/v) polyethylene glycol 8000, and 8% (v/v) ethylene glycol [Wakamatsu 2017]
Cloning in Nostoc punctiforme: expressed in Escherichia coli Rosetta-gami2(DE3)pLysS cells [Wakamatsu 2017]; expressed in Escherichia coli BL21(DE3) cells [Ogura 2014]; expressed in Escherichia coli JM109 cells [Matsui 2015]
Purification in Nostoc punctiforme: Ni-NTA agarose column chromatography [Ogura 2014]; Ni-NTA column chromatography [Matsui 2015]
Natural substrates and products in Pisum sativum: L-tryptophan + NAD(P)+ <=> indol-3-yl-pyruvate + NH3 + NAD(P)H (primary enzyme of indolylpyruvate pathway leading to indol-3-yl-acetic acid in plants, metabolism of indole compounds in plants) [Kutacek 1985, Ebeid 1985]
Substrates and products in Pisum sativum: L-tryptophan + NAD(P)+ <=> indol-3-yl-pyruvate + NH3 + NAD(P)H (amination proceeds more intensively than deamination) [Kutacek 1985]; L-tryptophan + NAD(P)+ <=> indol-3-yl-pyruvate + NH3 + NAD(P)H (no activity with D-tryptophan) [Ebeid 1985]
Cofactors in Pisum sativum: NAD(P)+ [Kutacek 1985, Ebeid 1985]; NAD(P)H [Kutacek 1985, Ebeid 1985]
Metals and ions in Pisum sativum: Ca2+ [Kutacek 1985]; Mn2+ (activation) [Kutacek 1985]; absence of heavy metal ions in active centre [Kutacek 1985]
Inhibitors (-) in Pisum sativum: EDTA (reactivation by Ca2+ and Mn2+) [Kutacek 1985]; presence of a carbonyl group in the active centre, less sensitive to SH-inhibitors than glutamate dehydrogenase [Kutacek 1985]
Specific activity in Pisum sativum: 52 µmol/min/mg (activity in shoots, cofactor NADH) [Ebeid 1985]; 70 µmol/min/mg (activity in shoots, cofactor NADPH) [Ebeid 1985]; 14 µmol/min/mg (activity in the apical part of the epicotyl in five-day-old etiolated seedlings 48 h after root excision) [Tan Hoang Minh 1984]; 18 µmol/min/mg (activity in the apical part of the epicotyl in five-day-old etiolated seedlings immidiately after root excision) [Tan Hoang Minh 1984]; 23 µmol/min/mg (activity in the apical part of the epicotyl in five-day-old etiolated seedlings 12 h after root excision) [Tan Hoang Minh 1984]
Source tissue in Pisum sativum: seedling [Kutacek 1985, Tan Hoang Minh 1984]; root [Ebeid 1985]; shoot [Ebeid 1985]
pH optimum in Pisum sativum: 8.5 [Kutacek 1985]
Temperature optimum in Pisum sativum: 22 °C (assay at room temperature) [Ebeid 1985]
Natural substrates and products in Nicotiana tabacum: L-tryptophan + NAD(P)+ <=> indol-3-yl-pyruvate + NH3 + NAD(P)H (primary enzyme of indolylpyruvate pathway leading to indol-3-yl-acetic acid in plants, metabolism of indole compounds in plants) [El Bahr 1987]
Substrates and products in Nicotiana tabacum: (indol-3-yl)pyruvate + NH3 + NADH + H+ <=> L-tryptophan + NAD+ + H2O [El Bahr 1987]; L-tryptophan + NAD(P)+ <=> indol-3-yl-pyruvate + NH3 + NAD(P)H [El Bahr 1987]
Cofactors in Nicotiana tabacum: NAD(P)+ [El Bahr 1987]; NAD(P)H (normal Nicotiana tabacum cells: higher specific activity with NADPH than with NADH, tumor cells of Nicotiana tabacum: no difference in specific activity with NADPH and NADH) [El Bahr 1987]
KM in Nicotiana tabacum: 1.36 mM for NADH (tumor C-58 cell culture) [El Bahr 1987]; 1.39 mM for NADH (tumor T-24 cell culture) [El Bahr 1987]; 1.46 mM for NADH (normal cell culture) [El Bahr 1987]
Specific activity in Nicotiana tabacum: 0.87 µmol/min/mg (cofactor NADH, activity in normal BV-N strain) [El Bahr 1987]; 1.22 µmol/min/mg (cofactor NADPH, activity in normal BV-N strain) [El Bahr 1987]; 1.24 µmol/min/mg (cofactor NADH or NADPH, activity in tumor tobacco tissue strains T-24) [El Bahr 1987]; 1.57 µmol/min/mg (cofactor NADH, activity in tumor tobacco tissue strain C-58) [El Bahr 1987]; 1.59 µmol/min/mg (cofactor NADPH, activity in tumor tobacco tissue strain C-58) [El Bahr 1987]
Source tissue in Nicotiana tabacum: tissue culture (normal and crown-gall tumor tissue cultures, tissue transformed by Agrobacterium tumefaciens) [El Bahr 1987]
Temperature optimum in Nicotiana tabacum: 22 °C (assay at room temperature) [El Bahr 1987]
Natural substrates and products in Solanum lycopersicum: L-tryptophan + NAD(P)+ <=> indol-3-yl-pyruvate + NH3 + NAD(P)H (primary enzyme of indolylpyruvate pathway leading to indol-3-yl-acetic acid in plants, metabolism of indole compounds in plants) [Kutacek 1985, Ebeid 1985]
Substrates and products in Solanum lycopersicum: L-tryptophan + NAD(P)+ <=> indol-3-yl-pyruvate + NH3 + NAD(P)H (amination proceeds more intensively than deamination) [Kutacek 1985]; L-tryptophan + NAD(P)+ <=> indol-3-yl-pyruvate + NH3 + NAD(P)H (no activity with D-tryptophan) [Ebeid 1985]
Cofactors in Solanum lycopersicum: NAD(P)+ [Kutacek 1985, Ebeid 1985]; NAD(P)H [Kutacek 1985, Ebeid 1985]
Specific activity in Solanum lycopersicum: 28 µmol/min/mg (activity in shoots, cofactor NADH) [Ebeid 1985]; 39 µmol/min/mg (activity in shoots, cofactor NADPH) [Ebeid 1985]
Source tissue in Solanum lycopersicum: seedling [Kutacek 1985]; root [Ebeid 1985]; shoot [Ebeid 1985]
Temperature optimum in Solanum lycopersicum: 22 °C [Ebeid 1985]
Natural substrates and products in Zea mays: L-tryptophan + NAD(P)+ <=> indol-3-yl-pyruvate + NH3 + NAD(P)H (primary enzyme of indolylpyruvate pathway leading to indol-3-yl-acetic acid in plants, metabolism of indole compounds in plants) [Kutacek 1985, Ebeid 1985]
Substrates and products in Zea mays: L-tryptophan + NAD(P)+ <=> indol-3-yl-pyruvate + NH3 + NAD(P)H (amination proceeds more intensively than deamination) [Kutacek 1985]; L-tryptophan + NAD(P)+ <=> indol-3-yl-pyruvate + NH3 + NAD(P)H (no activity with D-tryptophan) [Ebeid 1985]
Cofactors in Zea mays: NAD(P)+ [Kutacek 1985, Ebeid 1985]; NAD(P)H [Kutacek 1985, Ebeid 1985]
Specific activity in Zea mays: 45 µmol/min/mg (activity in shoots, cofactor NADH) [Ebeid 1985]; 64 µmol/min/mg (activity in shoots, cofactor NADPH) [Ebeid 1985]
Source tissue in Zea mays: seedling [Kutacek 1985]; root [Ebeid 1985]; shoot [Ebeid 1985]
Temperature optimum in Zea mays: 22 °C (assay at room temperature) [Ebeid 1985]
Cofactors in Spinacia oleracea: NAD(P)+ [Vackova 1985]; NAD(P)H (effect of NADPH compared to NADH is distinctly higher) [Vackova 1985]
Metals and ions in Spinacia oleracea: Ca2+ (optimal activation at 0.8 mM) [Vackova 1985]
Specific activity in Spinacia oleracea: 0.014 µmol/min/mg (activity in organelles, cofactor NAD+, deamination of L-tryptophan) [Vackova 1985]; 0.0155 µmol/min/mg (activity in organelles, cofactor NADP+, deamination of L-tryptophan) [Vackova 1985]; 0.0359 µmol/min/mg (activity in organelles, cofactor NADH, amination of L-tryptophan) [Vackova 1985]; 0.648 µmol/min/mg (activity in organelles, cofactor NADPH, amination of L-tryptophan) [Vackova 1985]
Localisation in Spinacia oleracea: chloroplast [Vackova 1985]; cytoplasm [Vackova 1985]; enzyme occurs in cytoplasm, chloroplast and pellet of remaining organelles sedimenting at 97000 * g [Vackova 1985]
Source tissue in Spinacia oleracea: leaf [Vackova 1985]
Natural substrates and products in Prosopis juliflora: L-tryptophan + NAD(P)+ <=> indol-3-yl-pyruvate + NH3 + NAD(P)H (primary enzyme of indolylpyruvate pathway leading to indol-3-yl-acetic acid in plants, metabolism of indole compounds in plants) [Ebeid 1985]
Substrates and products in Prosopis juliflora: L-tryptophan + NAD(P)+ <=> indol-3-yl-pyruvate + NH3 + NAD(P)H (no activity with D-tryptophan) [Ebeid 1985]
Cofactors in Prosopis juliflora: NAD(P)+ [Ebeid 1985]; NAD(P)H [Ebeid 1985]
Specific activity in Prosopis juliflora: 6 µmol/min/mg (activity in shoots, cofactor NADH) [Ebeid 1985]; 9 µmol/min/mg (activity in shoots, cofactor NADPH) [Ebeid 1985]; 22 µmol/min/mg (activity in roots, cofactor NADH) [Ebeid 1985]; 30 µmol/min/mg (activity in roots, cofactor NADPH) [Ebeid 1985]
Source tissue in Prosopis juliflora: root [Ebeid 1985]; shoot [Ebeid 1985]
Temperature optimum in Prosopis juliflora: 22 °C (assay at room temperature) [Ebeid 1985]
Natural substrates and products in Nostoc punctiforme NIES-2108: L-tryptophan + NAD+ + H2O <=> (indol-3-yl)pyruvate + NH3 + NADH + H+ [Wakamatsu 2017]; (indol-3-yl)pyruvate + NH3 + NADH + H+ <=> L-tryptophan + NAD+ + H2O [Ogura 2014]; L-tryptophan + NAD+ + H2O <=> (indol-3-yl)pyruvate + NH3 + NADH + H+ (the enzyme is highly specific for the deamination of amino acid L-tryptophan) [Ogura 2014]
Substrates and products in Nostoc punctiforme NIES-2108: L-phenylalanine + NAD+ + H2O -> phenylpyruvate + NH3 + NADH + H+ (23% activity compared to L-tryptophan) [Ogura 2014]; the enzyme shows no activity with D-tryptophan, L-tyrosine, L-alanine, L-valine, L-leucine, L-isoleucine, L-proline, L-cystine, L-methionine, L-asparagine, L-glutamine, L-aspartic acid, L-glutamic acid, L-serine, L-threonine, L-histine, L-arginine, L-lysine, glcyine, phenylpyruvate, NADP+, and NADPH [Ogura 2014]
Natural substrates and products in Nostoc punctiforme ATCC29133: (indol-3-yl)pyruvate + NH3 + NADH + H+ <=> L-tryptophan + NAD+ + H2O [Matsui 2015]; L-tryptophan + NAD+ + H2O <=> (indol-3-yl)pyruvate + NH3 + NADH + H+ [Matsui 2015]

Enzyme: EC 1.4.1.19: tryptophan dehydrogenase.
Class: Oxidoreductases > Acting on the CH-NH2 group of donors > With NAD+ or NADP+ as acceptor
Synonyms: dehydrogenase, tryptophan, L-Trp dehydrogenase, L-Trp-dehydrogenase, L-tryptophan dehydrogenase, NAD(P)-L-tryptophan dehydrogenase, NAD+-dependent L-tryptophan dehydrogenase, TDH, TrpDH
KEGG pathways: Biosynthesis of secondary metabolites; Phenylalanine metabolism; Phenylalanine, tyrosine and tryptophan biosynthesis
Protein in Nostoc punctiforme: nptrpdh (W8CV45) [Wakamatsu 2017, Matsui 2015]; studied in [Ogura 2014]
Names used in Nostoc punctiforme: L-Trp dehydrogenase [Wakamatsu 2017]; TrpDH [Wakamatsu 2017, Ogura 2014, Matsui 2015]; NAD+-dependent L-tryptophan dehydrogenase [Ogura 2014, Matsui 2015]
Protein in Pisum sativum: pea [Kutacek 1985, Ebeid 1985, Tan Hoang Minh 1984]
Protein in Nicotiana tabacum: normal and crown-gall tumor tissue cultures, tissue transformed by Agrobacterium tumefaciens [El Bahr 1987]
Protein in Solanum lycopersicum: tomato [Kutacek 1985, Ebeid 1985]
Protein in Zea mays: maize [Kutacek 1985, Ebeid 1985]
Protein in Spinacia oleracea: spinach [Vackova 1985]
Protein in Prosopis juliflora: studied in [Ebeid 1985]
Protein in Nostoc punctiforme NIES-2108: nptrpdh (W8CV45) [Wakamatsu 2017]; studied in [Ogura 2014]
Protein in Nostoc punctiforme ATCC29133: nptrpdh (W8CV45) [Matsui 2015]
Protein in no activity in Brassica oleracea: kohlrabi [Kutacek 1985]; studied in [Ebeid 1985]

References:
[El Bahr 1987] El Bahr, M.K.; Kutacek, M.; Opatrny, Z. L-tryptophan aminotransferase and L-tryptophan dehydrogenase, enzymes of IAA synthesis, in normal and tumorous tobacco tissue cultures (1987), Biochem. Physiol. Pflanz., 182, 213-222.
[Kutacek 1985] Kutacek, M. Auxin biosynthesis and its regulation on the molecular level (1985), Biol. Plant., 27, 145-153.
[Vackova 1985] Vackova, K.; Mehta, A.; Kutacek, M. Tryptophan aminotransferase and tryptophan dehydrogenase activities in some cell compartments of spinach leaves: the effect of calcium ions on tryptophan dehydrogenase (1985), Biol. Plant., 27, 154-158.
[Ebeid 1985] Ebeid, M.M.; Dimova, S.; Kutacek, M. Substrate specificity of L-tryptophan dehydrogenase and its distribution in plants (1985), Biol. Plant., 27, 413-416.
[Tan Hoang Minh 1984] Tan Hoang Minh, M.; Kutacek, M.; Sebanek, J. Growth-correlative effect of the root on the apical part of the epicotyl in pea seedlings regarding the IAA content and L-tryptophan aminotransferase and L-tryptophan dehydrogenase activities (1984), Biol. Plant., 26, 342-348.
[Wakamatsu 2017] Wakamatsu, T.; Sakuraba, H.; Kitamura, M.; Hakumai, Y.; Fukui, K.; Ohnishi, K.; Ashiuchi, M.; Ohshima, T. Structural insights into l-tryptophan dehydrogenase from a photoautotrophic Cyanobacterium, Nostoc punctiforme (2017), Appl. Environ. Microbiol., 83, e02710 .
[Ogura 2014] Ogura, R.; Wakamatsu, T.; Mutaguchi, Y.; Doi, K.; Ohshima, T. Biochemical characterization of an L-tryptophan dehydrogenase from the photoautotrophic cyanobacterium Nostoc punctiforme (2014), Enzyme Microb. Technol., 60, 40-46 .
[Matsui 2015] Matsui, D.; Okazaki, S.; Matsuda, M.; Asano, Y. Enhancement of stability of L-tryptophan dehydrogenase from Nostoc punctiforme ATCC29133 and its application to L-tryptophan assay (2015), J. Biotechnol., 196-197, 27-32 .